MNXR186681: reaction in the MetaNetX namespace

Reaction: alpha-L-sorbopyranose [side 1] + H(+) [side 2] + N(pros)-phospho-L-histidine residue [side 2] = L-sorbopyranose 1-phosphate [side 2] + Protein-Histidines [side 2]
Mass and charge balanced. Transport between compartments.
Compounds:
- alpha-L-sorbopyranose (MNXM1364097; chebi:10295), C6H12O6, charge 0, SMILES OC[C@@]1(O)OC[C@H](O)[C@@H](O)[C@@H]1O
- H(+) (MNXM1; mnx:PROTON), H, charge 1, SMILES [H+]
- N(pros)-phospho-L-histidine residue (MNXM726468; chebi:64837), C6H6N3O4P*2, charge -2, SMILES [*]N[C@@H](CC1=CN=CN1P(=O)([O-])[O-])C([*])=O
- L-sorbopyranose 1-phosphate (MNXM149100; metacycM:L-sorbopyranose-1-phosphate), C6H11O9P, charge -2, SMILES O=P([O-])([O-])OCC1(O)OC[C@H](O)[C@@H](O)[C@@H]1O
- Protein-Histidines (MNXM680853; seedM:cpd27934), C6H8N3O*2, charge 1, SMILES [*][NH2+][C@@H](CC1=CNC=N1)C([*])=O

The same reaction in each source database:
- ModelSEED rxn46089: L-Sorbose [outside] + PTSH-PHOSPHORYLATED [inside] = Protein-Histidines [inside] + L-sorbopyranose-1-phosphate [inside]
